melanocortin 3 receptor
KEGG ortholog K04201
Symbol: MC3R

[Pathways]
- Neuroactive ligand-receptor interaction (map04080)
- Hormone signaling (map04081)
- Neuroactive ligand signaling (map04082)

[Diseases]
- Genetic obesity (H02106)

[Functional classification]
- KEGG Orthology (KO) > Brite Hierarchies > Protein families: signaling and cellular processes > G protein-coupled receptors
- G protein-coupled receptors > Rhodopsin family > Peptide > Melanocortin

[Genes in model organisms]
- Homo sapiens (human): MC3R
- Mus musculus (house mouse): Mc3r
- Rattus norvegicus (rat): Mc3r
- Danio rerio (zebrafish): mc3r

[Cross-references]
- GO: 0004977

[References]
- Gantz I et al. Molecular cloning of a novel melanocortin receptor. J Biol Chem 268:8246-50 (1993) PMID:8463333
